phospholipid phosphatase
KEGG ortholog K01080
Symbol: PLPP1_2_3
EC: 3.1.3.4, 3.1.3.113, 3.1.3.114, 3.1.3.115

Reactions catalysed:
* Phosphatidate + H2O <=> 1,2-Diacyl-sn-glycerol + Orthophosphate (R02239)
* 2-Acyl-1-alkyl-sn-glycero-3-phosphate + H2O <=> 1-Alkyl-2-acylglycerol + Orthophosphate (R04162)
* Sphinganine 1-phosphate + H2O <=> Sphinganine + Orthophosphate (R06520)
* Sphingosine 1-phosphate + H2O <=> Sphingosine + Orthophosphate (R06521)
* Ceramide 1-phosphate + H2O <=> N-Acylsphingosine + Orthophosphate (R06522)

Pathways:
* Glycerolipid metabolism (map00561)
* Glycerophospholipid metabolism (map00564)
* Ether lipid metabolism (map00565)
* Sphingolipid metabolism (map00600)
* Metabolic pathways (map01100)
* Biosynthesis of secondary metabolites (map01110)
* Phospholipase D signaling pathway (map04072)
* Fc gamma R-mediated phagocytosis (map04666)
* Fat digestion and absorption (map04975)
* Choline metabolism in cancer (map05231)

Modules:
* Triacylglycerol biosynthesis (M00089)

Functional classification:
* Enzymes > 3. Hydrolases > 3.1  Acting on ester bonds > 3.1.3  Phosphoric-monoester hydrolases > 3.1.3.4  phosphatidate phosphatase
* Enzymes > 3. Hydrolases > 3.1  Acting on ester bonds > 3.1.3  Phosphoric-monoester hydrolases > 3.1.3.113  phospholipid phosphatase
* Enzymes > 3. Hydrolases > 3.1  Acting on ester bonds > 3.1.3  Phosphoric-monoester hydrolases > 3.1.3.114  sphingoid-base-1-phosphate phosphatase
* Enzymes > 3. Hydrolases > 3.1  Acting on ester bonds > 3.1.3  Phosphoric-monoester hydrolases > 3.1.3.115  ceramide-1-phosphate phosphatase

Genes in model organisms:
* Homo sapiens (human): PLPP1, PLPP2, PLPP3
* Mus musculus (house mouse): Plpp1, Plpp2, Plpp3
* Drosophila melanogaster (fruit fly): CG11425, CG11426, CG11437, CG11438, laza, wun, wun2
* Caenorhabditis elegans (nematode): plpp-1.3, plpp-1.1, plpp-1.2
* Rattus norvegicus (rat): Plpp3, Plpp2, Plpp1
* Danio rerio (zebrafish): plpp2b, plpp3, ppap2d, plpp2a, plpp1a, plpp1b

Cross-references:
* GO: 0008195 0042392 0106235

References:
* Carman GM and Han GS. Phosphatidic acid phosphatase, a key enzyme in the regulation of lipid synthesis. J Biol Chem 284:2593-7 (2009) doi:10.1074/jbc.R800059200
* Brindley DN et al. Phosphatidate degradation: phosphatidate phosphatases (lipins) and lipid phosphate phosphatases. Biochim Biophys Acta 1791:956-61 (2009) doi:10.1016/j.bbalip.2009.02.007
* Smyth SS et al. Lipid phosphate phosphatases regulate lysophosphatidic acid production and signaling in platelets: studies using chemical inhibitors of lipid phosphate phosphatase activity. J Biol Chem 278:43214-23 (2003) doi:10.1074/jbc.M306709200
